Relations of Homo sapiens 1-(sn-glycero-3-O-phosphonato)-1D-myo-inositol in HumanCyc, through Pathway Commons
The pairs below are inferred automatically from reactions and complexes. Any citations are for those, not for the pair itself.

1-(sn-glycero-3-O-phosphonato)-1D-myo-inositol is used to produce myo-inositol [PMID 10760272, 12576545, 16472945]; sn-glycerol 3-phosphate(2-) [PMID 10760272, 12576545, 16472945].